Automatic matches of the figure's words to Homo sapiens gene names (unchecked): CXCL8, CYLD, MAPK1, MAP2K2, MAPK3, DUSP1, MAP2K1

Caption: As indicated, CYLD negatively regulates NTHi-induced IL-8 expression through MEK/ERK signaling pathway by upregulating phosphatase MKP-1.
Paper: CYLD Negatively Regulates Nontypeable Haemophilus influenzae-Induced IL-8 Expression via Phosphatase MKP-1-Dependent Inhibition of ERK. Wenzhuo Y. Wang, et al. PLoS One. 2014;9(11):e112516. PMC4229244, F6
Pathway figure: CYLD Negatively Regulates Nontypeable Haemophilus influenzae-Induced IL-8 Expression via Phosphatase MKP-1-Dependent Inhibition of ERK
